A KEGG ortholog group

Functional classification:
- KEGG Orthology (KO) > Brite Hierarchies > Protein families: signaling and cellular processes > Secretion system
- Secretion system > Chaperone-usher system > P pilus assembly protein

The ortholog described above: minor pilin subunit PapE
KEGG ortholog K12520
Symbol: papE

References:
- Remaut H et al. Fiber formation across the bacterial outer membrane by the chaperone/usher pathway. Cell 133:640-52 (2008) doi:10.1016/j.cell.2008.03.033
